MNXR137192: Gamma-glutamyltransferase

Reaction: L-alanine + glutathione = L-cysteinylglycine + R-S-Alanylglycine
Not balanced or not checked.
Compounds:
- L-alanine (MNXM1105732; chebi:57972), C3H7NO2, charge 0, SMILES C[C@H]([NH3+])C(=O)[O-]
- glutathione (MNXM490899; chebi:57925), C10H16N3O6S, charge -1, SMILES [NH3+][C@@H](CCC(=O)N[C@@H](CS)C(=O)NCC(=O)[O-])C(=O)[O-]
- L-cysteinylglycine (MNXM683; chebi:61694), C5H10N2O3S, charge 0, SMILES [NH3+][C@@H](CS)C(=O)NCC(=O)[O-]
- R-S-Alanylglycine (MNXM726751; seedM:cpd12762)

The same reaction in each source database:
- ModelSEED rxn12899 (Gamma-glutamyltransferase; ECM38): L-Alanine + GSH = Cys-Gly + R-S-Alanylglycine
